Hexachlorocyclohexane (part 3 of 3)
Gadus morhua, Comparative Toxicogenomics Database, MeSH D001556

- [Aroclors co-treated with Hydrocarbons, Chlorinated co-treated with Hexachlorocyclohexane co-treated with Toxaphene co-treated with Chlordan] results in increased expression of R3HCC1L mRNA (PMID 37528559)
- [Aroclors co-treated with Hydrocarbons, Chlorinated co-treated with Hexachlorocyclohexane co-treated with Toxaphene co-treated with Chlordan] results in decreased expression of RAD9A mRNA (PMID 37528559)
- [Aroclors co-treated with Hydrocarbons, Chlorinated co-treated with Hexachlorocyclohexane co-treated with Toxaphene co-treated with Chlordan] results in increased expression of RANBP1 mRNA (PMID 37528559)
- [Aroclors co-treated with Hydrocarbons, Chlorinated co-treated with Hexachlorocyclohexane co-treated with Toxaphene co-treated with Chlordan] results in decreased expression of RBM18 mRNA (PMID 37528559)
- [Aroclors co-treated with Hydrocarbons, Chlorinated co-treated with Hexachlorocyclohexane co-treated with Toxaphene co-treated with Chlordan] results in decreased expression of RBM25B mRNA (PMID 37528559)
- [Aroclors co-treated with Hydrocarbons, Chlorinated co-treated with Hexachlorocyclohexane co-treated with Toxaphene co-treated with Chlordan] results in increased expression of RBM28 mRNA (PMID 37528559)
- [Aroclors co-treated with Hydrocarbons, Chlorinated co-treated with Hexachlorocyclohexane co-treated with Toxaphene co-treated with Chlordan] results in decreased expression of RBM5 mRNA (PMID 37528559)
- [Aroclors co-treated with Hydrocarbons, Chlorinated co-treated with Hexachlorocyclohexane co-treated with Toxaphene co-treated with Chlordan] results in decreased expression of RCOR1 mRNA (PMID 37528559)
- [Aroclors co-treated with Hydrocarbons, Chlorinated co-treated with Hexachlorocyclohexane co-treated with Toxaphene co-treated with Chlordan] results in increased expression of RIOX1 mRNA (PMID 37528559)
- [Aroclors co-treated with Hydrocarbons, Chlorinated co-treated with Hexachlorocyclohexane co-treated with Toxaphene co-treated with Chlordan] results in increased expression of RMC1 mRNA (PMID 37528559)
- [Aroclors co-treated with Hydrocarbons, Chlorinated co-treated with Hexachlorocyclohexane co-treated with Toxaphene co-treated with Chlordan] results in increased expression of RPA1 mRNA (PMID 37528559)
- [Aroclors co-treated with Hydrocarbons, Chlorinated co-treated with Hexachlorocyclohexane co-treated with Toxaphene co-treated with Chlordan] results in increased expression of RPN1 mRNA (PMID 37528559)
- [Aroclors co-treated with Hydrocarbons, Chlorinated co-treated with Hexachlorocyclohexane co-treated with Toxaphene co-treated with Chlordan] results in increased expression of RPN2 mRNA (PMID 37528559)
- [Aroclors co-treated with Hydrocarbons, Chlorinated co-treated with Hexachlorocyclohexane co-treated with Toxaphene co-treated with Chlordan] results in increased expression of RRAGCB mRNA (PMID 37528559)
- [Aroclors co-treated with Hydrocarbons, Chlorinated co-treated with Hexachlorocyclohexane co-treated with Toxaphene co-treated with Chlordan] results in increased expression of RRP12 mRNA (PMID 37528559)
- [Aroclors co-treated with Hydrocarbons, Chlorinated co-treated with Hexachlorocyclohexane co-treated with Toxaphene co-treated with Chlordan] results in increased expression of RRP1B mRNA (PMID 37528559)
- [Aroclors co-treated with Hydrocarbons, Chlorinated co-treated with Hexachlorocyclohexane co-treated with Toxaphene co-treated with Chlordan] results in increased expression of RSL1D1 mRNA (PMID 37528559)
- [Aroclors co-treated with Hydrocarbons, Chlorinated co-treated with Hexachlorocyclohexane co-treated with Toxaphene co-treated with Chlordan] results in decreased expression of RSRC2 mRNA (PMID 37528559)
- [Aroclors co-treated with Hydrocarbons, Chlorinated co-treated with Hexachlorocyclohexane co-treated with Toxaphene co-treated with Chlordan] results in decreased expression of SAFB mRNA (PMID 37528559)
- [Aroclors co-treated with Hydrocarbons, Chlorinated co-treated with Hexachlorocyclohexane co-treated with Toxaphene co-treated with Chlordan] results in increased expression of SAMM50L mRNA (PMID 37528559)
- [Aroclors co-treated with Hydrocarbons, Chlorinated co-treated with Hexachlorocyclohexane co-treated with Toxaphene co-treated with Chlordan] results in increased expression of SARS1 mRNA (PMID 37528559)
- [Aroclors co-treated with Hydrocarbons, Chlorinated co-treated with Hexachlorocyclohexane co-treated with Toxaphene co-treated with Chlordan] results in increased expression of SART3 mRNA (PMID 37528559)
- [Aroclors co-treated with Hydrocarbons, Chlorinated co-treated with Hexachlorocyclohexane co-treated with Toxaphene co-treated with Chlordan] results in increased expression of SCARB1 mRNA (PMID 37528559)
- [Aroclors co-treated with Hydrocarbons, Chlorinated co-treated with Hexachlorocyclohexane co-treated with Toxaphene co-treated with Chlordan] results in increased expression of SEL1L mRNA (PMID 37528559)
- [Aroclors co-treated with Hydrocarbons, Chlorinated co-treated with Hexachlorocyclohexane co-treated with Toxaphene co-treated with Chlordan] results in increased expression of SELENOI mRNA (PMID 37528559)
- [Aroclors co-treated with Hydrocarbons, Chlorinated co-treated with Hexachlorocyclohexane co-treated with Toxaphene co-treated with Chlordan] results in increased expression of SELENOO1 mRNA (PMID 37528559)
- [Aroclors co-treated with Hydrocarbons, Chlorinated co-treated with Hexachlorocyclohexane co-treated with Toxaphene co-treated with Chlordan] results in decreased expression of SF1 mRNA (PMID 37528559)
- [Aroclors co-treated with Hydrocarbons, Chlorinated co-treated with Hexachlorocyclohexane co-treated with Toxaphene co-treated with Chlordan] results in increased expression of SF3A2 mRNA (PMID 37528559)
- [Aroclors co-treated with Hydrocarbons, Chlorinated co-treated with Hexachlorocyclohexane co-treated with Toxaphene co-treated with Chlordan] results in decreased expression of SF3B1 mRNA (PMID 37528559)
- [Aroclors co-treated with Hydrocarbons, Chlorinated co-treated with Hexachlorocyclohexane co-treated with Toxaphene co-treated with Chlordan] results in increased expression of SF3B3 mRNA (PMID 37528559)
- [Aroclors co-treated with Hydrocarbons, Chlorinated co-treated with Hexachlorocyclohexane co-treated with Toxaphene co-treated with Chlordan] results in decreased expression of SFSWAP mRNA (PMID 37528559)
- [Aroclors co-treated with Hydrocarbons, Chlorinated co-treated with Hexachlorocyclohexane co-treated with Toxaphene co-treated with Chlordan] results in decreased expression of SGSM3 mRNA (PMID 37528559)
- [Aroclors co-treated with Hydrocarbons, Chlorinated co-treated with Hexachlorocyclohexane co-treated with Toxaphene co-treated with Chlordan] results in decreased expression of SH3PXD2B mRNA (PMID 37528559)
- [Aroclors co-treated with Hydrocarbons, Chlorinated co-treated with Hexachlorocyclohexane co-treated with Toxaphene co-treated with Chlordan] results in decreased expression of SLC12A3 mRNA (PMID 37528559)
- [Aroclors co-treated with Hydrocarbons, Chlorinated co-treated with Hexachlorocyclohexane co-treated with Toxaphene co-treated with Chlordan] results in decreased expression of SLC1A1 mRNA (PMID 37528559)
- [Aroclors co-treated with Hydrocarbons, Chlorinated co-treated with Hexachlorocyclohexane co-treated with Toxaphene co-treated with Chlordan] results in decreased expression of SLC2A11L mRNA (PMID 37528559)
- [Aroclors co-treated with Hydrocarbons, Chlorinated co-treated with Hexachlorocyclohexane co-treated with Toxaphene co-treated with Chlordan] results in decreased expression of SLC2A9L1 mRNA (PMID 37528559)
- [Aroclors co-treated with Hydrocarbons, Chlorinated co-treated with Hexachlorocyclohexane co-treated with Toxaphene co-treated with Chlordan] results in increased expression of SLC33A1 mRNA (PMID 37528559)
- [Aroclors co-treated with Hydrocarbons, Chlorinated co-treated with Hexachlorocyclohexane co-treated with Toxaphene co-treated with Chlordan] results in increased expression of SLC37A2 mRNA (PMID 37528559)
- [Aroclors co-treated with Hydrocarbons, Chlorinated co-treated with Hexachlorocyclohexane co-treated with Toxaphene co-treated with Chlordan] results in increased expression of SLC49A4 mRNA (PMID 37528559)
- [Aroclors co-treated with Hydrocarbons, Chlorinated co-treated with Hexachlorocyclohexane co-treated with Toxaphene co-treated with Chlordan] results in decreased expression of SLC6A14 mRNA (PMID 37528559)
- [Aroclors co-treated with Hydrocarbons, Chlorinated co-treated with Hexachlorocyclohexane co-treated with Toxaphene co-treated with Chlordan] results in decreased expression of SLCO2A1 mRNA (PMID 37528559)
- [Aroclors co-treated with Hydrocarbons, Chlorinated co-treated with Hexachlorocyclohexane co-treated with Toxaphene co-treated with Chlordan] results in increased expression of SMC3 mRNA (PMID 37528559)
- [Aroclors co-treated with Hydrocarbons, Chlorinated co-treated with Hexachlorocyclohexane co-treated with Toxaphene co-treated with Chlordan] results in increased expression of SNRNP200 mRNA (PMID 37528559)
- [Aroclors co-treated with Hydrocarbons, Chlorinated co-treated with Hexachlorocyclohexane co-treated with Toxaphene co-treated with Chlordan] results in increased expression of SNW1 mRNA (PMID 37528559)
- [Aroclors co-treated with Hydrocarbons, Chlorinated co-treated with Hexachlorocyclohexane co-treated with Toxaphene co-treated with Chlordan] results in decreased expression of SNX14 mRNA (PMID 37528559)
- [Aroclors co-treated with Hydrocarbons, Chlorinated co-treated with Hexachlorocyclohexane co-treated with Toxaphene co-treated with Chlordan] results in increased expression of SNX27A mRNA (PMID 37528559)
- [Aroclors co-treated with Hydrocarbons, Chlorinated co-treated with Hexachlorocyclohexane co-treated with Toxaphene co-treated with Chlordan] results in increased expression of SQLEA mRNA (PMID 37528559)
- [Aroclors co-treated with Hydrocarbons, Chlorinated co-treated with Hexachlorocyclohexane co-treated with Toxaphene co-treated with Chlordan] results in increased expression of SRP68 mRNA (PMID 37528559)
- [Aroclors co-treated with Hydrocarbons, Chlorinated co-treated with Hexachlorocyclohexane co-treated with Toxaphene co-treated with Chlordan] results in decreased expression of SRRD mRNA (PMID 37528559)
- [Aroclors co-treated with Hydrocarbons, Chlorinated co-treated with Hexachlorocyclohexane co-treated with Toxaphene co-treated with Chlordan] results in decreased expression of SRRT mRNA (PMID 37528559)
- [Aroclors co-treated with Hydrocarbons, Chlorinated co-treated with Hexachlorocyclohexane co-treated with Toxaphene co-treated with Chlordan] results in decreased expression of SRSF11 mRNA (PMID 37528559)
- [Aroclors co-treated with Hydrocarbons, Chlorinated co-treated with Hexachlorocyclohexane co-treated with Toxaphene co-treated with Chlordan] results in increased expression of SSB mRNA (PMID 37528559)
- [Aroclors co-treated with Hydrocarbons, Chlorinated co-treated with Hexachlorocyclohexane co-treated with Toxaphene co-treated with Chlordan] results in increased expression of STARD3 mRNA (PMID 37528559)
- [Aroclors co-treated with Hydrocarbons, Chlorinated co-treated with Hexachlorocyclohexane co-treated with Toxaphene co-treated with Chlordan] results in increased expression of STIP1 mRNA (PMID 37528559)
- [Aroclors co-treated with Hydrocarbons, Chlorinated co-treated with Hexachlorocyclohexane co-treated with Toxaphene co-treated with Chlordan] results in decreased expression of STS mRNA (PMID 37528559)
- [Aroclors co-treated with Hydrocarbons, Chlorinated co-treated with Hexachlorocyclohexane co-treated with Toxaphene co-treated with Chlordan] results in decreased expression of SULT3ST1 mRNA (PMID 37528559)
- [Aroclors co-treated with Hydrocarbons, Chlorinated co-treated with Hexachlorocyclohexane co-treated with Toxaphene co-treated with Chlordan] results in increased expression of SUPV3L1 mRNA (PMID 37528559)
- [Aroclors co-treated with Hydrocarbons, Chlorinated co-treated with Hexachlorocyclohexane co-treated with Toxaphene co-treated with Chlordan] results in increased expression of SYMPK mRNA (PMID 37528559)
- [Aroclors co-treated with Hydrocarbons, Chlorinated co-treated with Hexachlorocyclohexane co-treated with Toxaphene co-treated with Chlordan] results in increased expression of SYNCRIP mRNA (PMID 37528559)
- [Aroclors co-treated with Hydrocarbons, Chlorinated co-treated with Hexachlorocyclohexane co-treated with Toxaphene co-treated with Chlordan] results in decreased expression of SYTL4 mRNA (PMID 37528559)
- [Aroclors co-treated with Hydrocarbons, Chlorinated co-treated with Hexachlorocyclohexane co-treated with Toxaphene co-treated with Chlordan] results in decreased expression of TADA2A mRNA (PMID 37528559)
- [Aroclors co-treated with Hydrocarbons, Chlorinated co-treated with Hexachlorocyclohexane co-treated with Toxaphene co-treated with Chlordan] results in decreased expression of TAF6L mRNA (PMID 37528559)
- [Aroclors co-treated with Hydrocarbons, Chlorinated co-treated with Hexachlorocyclohexane co-treated with Toxaphene co-treated with Chlordan] results in increased expression of TARS1 mRNA (PMID 37528559)
- [Aroclors co-treated with Hydrocarbons, Chlorinated co-treated with Hexachlorocyclohexane co-treated with Toxaphene co-treated with Chlordan] results in decreased expression of TBCK mRNA (PMID 37528559)
- [Aroclors co-treated with Hydrocarbons, Chlorinated co-treated with Hexachlorocyclohexane co-treated with Toxaphene co-treated with Chlordan] results in increased expression of TBL3 mRNA (PMID 37528559)
- [Aroclors co-treated with Hydrocarbons, Chlorinated co-treated with Hexachlorocyclohexane co-treated with Toxaphene co-treated with Chlordan] results in decreased expression of TDH mRNA (PMID 37528559)
- [Aroclors co-treated with Hydrocarbons, Chlorinated co-treated with Hexachlorocyclohexane co-treated with Toxaphene co-treated with Chlordan] results in increased expression of TFAM mRNA (PMID 37528559)
- [Aroclors co-treated with Hydrocarbons, Chlorinated co-treated with Hexachlorocyclohexane co-treated with Toxaphene co-treated with Chlordan] results in increased expression of TFEB mRNA (PMID 37528559)
- [Aroclors co-treated with Hydrocarbons, Chlorinated co-treated with Hexachlorocyclohexane co-treated with Toxaphene co-treated with Chlordan] results in decreased expression of TGM8 mRNA (PMID 37528559)
- [Aroclors co-treated with Hydrocarbons, Chlorinated co-treated with Hexachlorocyclohexane co-treated with Toxaphene co-treated with Chlordan] results in decreased expression of THA1 mRNA (PMID 37528559)
- [Aroclors co-treated with Hydrocarbons, Chlorinated co-treated with Hexachlorocyclohexane co-treated with Toxaphene co-treated with Chlordan] results in increased expression of THUMPD1 mRNA (PMID 37528559)
- [Aroclors co-treated with Hydrocarbons, Chlorinated co-treated with Hexachlorocyclohexane co-treated with Toxaphene co-treated with Chlordan] results in decreased expression of TK2 mRNA (PMID 37528559)
- [Aroclors co-treated with Hydrocarbons, Chlorinated co-treated with Hexachlorocyclohexane co-treated with Toxaphene co-treated with Chlordan] results in decreased expression of TM2D1 mRNA (PMID 37528559)
- [Aroclors co-treated with Hydrocarbons, Chlorinated co-treated with Hexachlorocyclohexane co-treated with Toxaphene co-treated with Chlordan] results in increased expression of TMED10 mRNA (PMID 37528559)
- [Aroclors co-treated with Hydrocarbons, Chlorinated co-treated with Hexachlorocyclohexane co-treated with Toxaphene co-treated with Chlordan] results in increased expression of TMEM19 mRNA (PMID 37528559)
- [Aroclors co-treated with Hydrocarbons, Chlorinated co-treated with Hexachlorocyclohexane co-treated with Toxaphene co-treated with Chlordan] results in decreased expression of TMEM269 mRNA (PMID 37528559)
- [Aroclors co-treated with Hydrocarbons, Chlorinated co-treated with Hexachlorocyclohexane co-treated with Toxaphene co-treated with Chlordan] results in increased expression of TMEM39A mRNA (PMID 37528559)
- [Aroclors co-treated with Hydrocarbons, Chlorinated co-treated with Hexachlorocyclohexane co-treated with Toxaphene co-treated with Chlordan] results in increased expression of TMEM62 mRNA (PMID 37528559)
- [Aroclors co-treated with Hydrocarbons, Chlorinated co-treated with Hexachlorocyclohexane co-treated with Toxaphene co-treated with Chlordan] results in increased expression of TMEM87B mRNA (PMID 37528559)
- [Aroclors co-treated with Hydrocarbons, Chlorinated co-treated with Hexachlorocyclohexane co-treated with Toxaphene co-treated with Chlordan] results in increased expression of TOMM22 mRNA (PMID 37528559)
- [Aroclors co-treated with Hydrocarbons, Chlorinated co-treated with Hexachlorocyclohexane co-treated with Toxaphene co-treated with Chlordan] results in increased expression of TRIP4 mRNA (PMID 37528559)
- [Aroclors co-treated with Hydrocarbons, Chlorinated co-treated with Hexachlorocyclohexane co-treated with Toxaphene co-treated with Chlordan] results in increased expression of TRMT2A mRNA (PMID 37528559)
- [Aroclors co-treated with Hydrocarbons, Chlorinated co-treated with Hexachlorocyclohexane co-treated with Toxaphene co-treated with Chlordan] results in increased expression of TSPAN36 mRNA (PMID 37528559)
- [Aroclors co-treated with Hydrocarbons, Chlorinated co-treated with Hexachlorocyclohexane co-treated with Toxaphene co-treated with Chlordan] results in decreased expression of TTC17 mRNA (PMID 37528559)
- [Aroclors co-treated with Hydrocarbons, Chlorinated co-treated with Hexachlorocyclohexane co-treated with Toxaphene co-treated with Chlordan] results in increased expression of TTC27 mRNA (PMID 37528559)
- [Aroclors co-treated with Hydrocarbons, Chlorinated co-treated with Hexachlorocyclohexane co-treated with Toxaphene co-treated with Chlordan] results in increased expression of TUBB5 mRNA (PMID 37528559)
- [Aroclors co-treated with Hydrocarbons, Chlorinated co-treated with Hexachlorocyclohexane co-treated with Toxaphene co-treated with Chlordan] results in decreased expression of TXNDC5 mRNA (PMID 37528559)
- [Aroclors co-treated with Hydrocarbons, Chlorinated co-treated with Hexachlorocyclohexane co-treated with Toxaphene co-treated with Chlordan] results in decreased expression of U2SURP mRNA (PMID 37528559)
- [Aroclors co-treated with Hydrocarbons, Chlorinated co-treated with Hexachlorocyclohexane co-treated with Toxaphene co-treated with Chlordan] results in decreased expression of UBAP2A mRNA (PMID 37528559)
- [Aroclors co-treated with Hydrocarbons, Chlorinated co-treated with Hexachlorocyclohexane co-treated with Toxaphene co-treated with Chlordan] results in increased expression of UBE2G1B mRNA (PMID 37528559)
- [Aroclors co-treated with Hydrocarbons, Chlorinated co-treated with Hexachlorocyclohexane co-treated with Toxaphene co-treated with Chlordan] results in increased expression of UGGT1 mRNA (PMID 37528559)
- [Aroclors co-treated with Hydrocarbons, Chlorinated co-treated with Hexachlorocyclohexane co-treated with Toxaphene co-treated with Chlordan] results in decreased expression of UGL mRNA (PMID 37528559)
- [Aroclors co-treated with Hydrocarbons, Chlorinated co-treated with Hexachlorocyclohexane co-treated with Toxaphene co-treated with Chlordan] results in increased expression of UNC93B1 mRNA (PMID 37528559)
- [Aroclors co-treated with Hydrocarbons, Chlorinated co-treated with Hexachlorocyclohexane co-treated with Toxaphene co-treated with Chlordan] results in increased expression of USP10 mRNA (PMID 37528559)
- [Aroclors co-treated with Hydrocarbons, Chlorinated co-treated with Hexachlorocyclohexane co-treated with Toxaphene co-treated with Chlordan] results in increased expression of USP14 mRNA (PMID 37528559)
- [Aroclors co-treated with Hydrocarbons, Chlorinated co-treated with Hexachlorocyclohexane co-treated with Toxaphene co-treated with Chlordan] results in increased expression of UTP15 mRNA (PMID 37528559)
- [Aroclors co-treated with Hydrocarbons, Chlorinated co-treated with Hexachlorocyclohexane co-treated with Toxaphene co-treated with Chlordan] results in increased expression of UTP4 mRNA (PMID 37528559)
- [Aroclors co-treated with Hydrocarbons, Chlorinated co-treated with Hexachlorocyclohexane co-treated with Toxaphene co-treated with Chlordan] results in increased expression of UTP6 mRNA (PMID 37528559)
- [Aroclors co-treated with Hydrocarbons, Chlorinated co-treated with Hexachlorocyclohexane co-treated with Toxaphene co-treated with Chlordan] results in increased expression of VARS1 mRNA (PMID 37528559)
- [Aroclors co-treated with Hydrocarbons, Chlorinated co-treated with Hexachlorocyclohexane co-treated with Toxaphene co-treated with Chlordan] results in increased expression of VAT1 mRNA (PMID 37528559)
- [Aroclors co-treated with Hydrocarbons, Chlorinated co-treated with Hexachlorocyclohexane co-treated with Toxaphene co-treated with Chlordan] results in increased expression of VDAC1 mRNA (PMID 37528559)
- [Aroclors co-treated with Hydrocarbons, Chlorinated co-treated with Hexachlorocyclohexane co-treated with Toxaphene co-treated with Chlordan] results in increased expression of VMP1 mRNA (PMID 37528559)
- [Aroclors co-treated with Hydrocarbons, Chlorinated co-treated with Hexachlorocyclohexane co-treated with Toxaphene co-treated with Chlordan] results in increased expression of VPS18 mRNA (PMID 37528559)
- [Aroclors co-treated with Hydrocarbons, Chlorinated co-treated with Hexachlorocyclohexane co-treated with Toxaphene co-treated with Chlordan] results in increased expression of VPS26A mRNA (PMID 37528559)
- [Aroclors co-treated with Hydrocarbons, Chlorinated co-treated with Hexachlorocyclohexane co-treated with Toxaphene co-treated with Chlordan] results in increased expression of VPS35 mRNA (PMID 37528559)
- [Aroclors co-treated with Hydrocarbons, Chlorinated co-treated with Hexachlorocyclohexane co-treated with Toxaphene co-treated with Chlordan] results in increased expression of VPS50 mRNA (PMID 37528559)
- [Aroclors co-treated with Hydrocarbons, Chlorinated co-treated with Hexachlorocyclohexane co-treated with Toxaphene co-treated with Chlordan] results in increased expression of WARS1 mRNA (PMID 37528559)
- [Aroclors co-treated with Hydrocarbons, Chlorinated co-treated with Hexachlorocyclohexane co-treated with Toxaphene co-treated with Chlordan] results in decreased expression of WASHC2C mRNA (PMID 37528559)
- [Aroclors co-treated with Hydrocarbons, Chlorinated co-treated with Hexachlorocyclohexane co-treated with Toxaphene co-treated with Chlordan] results in decreased expression of WDR25 mRNA (PMID 37528559)
- [Aroclors co-treated with Hydrocarbons, Chlorinated co-treated with Hexachlorocyclohexane co-treated with Toxaphene co-treated with Chlordan] results in increased expression of WDR3 mRNA (PMID 37528559)
- [Aroclors co-treated with Hydrocarbons, Chlorinated co-treated with Hexachlorocyclohexane co-treated with Toxaphene co-treated with Chlordan] results in increased expression of WDR43 mRNA (PMID 37528559)
- [Aroclors co-treated with Hydrocarbons, Chlorinated co-treated with Hexachlorocyclohexane co-treated with Toxaphene co-treated with Chlordan] results in increased expression of WDR46 mRNA (PMID 37528559)
- [Aroclors co-treated with Hydrocarbons, Chlorinated co-treated with Hexachlorocyclohexane co-treated with Toxaphene co-treated with Chlordan] results in decreased expression of WDR59 mRNA (PMID 37528559)
- [Aroclors co-treated with Hydrocarbons, Chlorinated co-treated with Hexachlorocyclohexane co-treated with Toxaphene co-treated with Chlordan] results in increased expression of WDR77 mRNA (PMID 37528559)
- [Aroclors co-treated with Hydrocarbons, Chlorinated co-treated with Hexachlorocyclohexane co-treated with Toxaphene co-treated with Chlordan] results in increased expression of XAB2 mRNA (PMID 37528559)
- [Aroclors co-treated with Hydrocarbons, Chlorinated co-treated with Hexachlorocyclohexane co-treated with Toxaphene co-treated with Chlordan] results in increased expression of XPOT mRNA (PMID 37528559)
- [Aroclors co-treated with Hydrocarbons, Chlorinated co-treated with Hexachlorocyclohexane co-treated with Toxaphene co-treated with Chlordan] results in increased expression of ZCCHC4 mRNA (PMID 37528559)
- [Aroclors co-treated with Hydrocarbons, Chlorinated co-treated with Hexachlorocyclohexane co-treated with Toxaphene co-treated with Chlordan] results in increased expression of ZMPSTE24 mRNA (PMID 37528559)
- [Aroclors co-treated with Hydrocarbons, Chlorinated co-treated with Hexachlorocyclohexane co-treated with Toxaphene co-treated with Chlordan] results in decreased expression of ZMYND8 mRNA (PMID 37528559)
- [Aroclors co-treated with Hydrocarbons, Chlorinated co-treated with Hexachlorocyclohexane co-treated with Toxaphene co-treated with Chlordan] results in decreased expression of ZNF276 mRNA (PMID 37528559)
- [Aroclors co-treated with Hydrocarbons, Chlorinated co-treated with Hexachlorocyclohexane co-treated with Toxaphene co-treated with Chlordan] results in decreased expression of ZNF341 mRNA (PMID 37528559)
- [Aroclors co-treated with Hydrocarbons, Chlorinated co-treated with Hexachlorocyclohexane co-treated with Toxaphene co-treated with Chlordan] results in increased expression of ZW10 mRNA (PMID 37528559)
